Pathway: phosphatidylethanolamine biosynthesis
Organism: Vibrio cholerae serotype O1 (strain M66-2)

Class: Phospholipid metabolism

Sub-pathway: phosphatidylethanolamine from CDP-diacylglycerol
Step 2 of 2: Phosphatidylserine decarboxylase proenzyme, gene psd (VCM66_0323), UniProt C3LR71, EC 4.1.1.65
  a 1,2-diacyl-sn-glycero-3-phospho-L-serine + H(+) = a 1,2-diacyl-sn-glycero-3-phosphoethanolamine + CO2 [RHEA:20828]
  Cofactors: pyruvate
  Location: Cell membrane; Peripheral membrane protein
  Evidence for the pathway: by sequence model
